# CXCR2-VASP complex, CXCL8-stimulated

Organism: Homo sapiens
Source: CORUM
Cell line: differentiated HL-60 cells, overexpressing CXCR2
Purification: coimmunoprecipitation
Reference: PMID 21876773

The actin regulating protein VASP may provide a link betweenthe activated chemokine receptor and the acting cytoskeleton.

Subunits (2):
- VASP (vasodilator stimulated phosphoprotein): Vasodilator-stimulated phosphoprotein
- CXCR2 (C-X-C motif chemokine receptor 2): C-X-C chemokine receptor type 2

Synonyms: VASP-CXCR2 complex, CXCL8-stimulated
Functions: G protein-coupled receptor signaling pathway; actin cytoskeleton organization; chemokine-mediated signaling pathway
